Alternate Carbon in Escherichia coli DH5[alpha]
Subsystem of iEC1368_DH5a, a genome-scale metabolic model of Escherichia coli DH5[alpha]. It holds 2 reactions and 1 gene.
The model file names no subsystems; reactions are grouped by the subsystem or pathway that their identifiers have in BiGG, VMH, KEGG or MetaCyc, so a group may be only a fragment of its pathway.

- Trans-Aconitate <=> Cis-Aconitate in the cytosol. Aconitate isomerase (spontaneous) (EC 5.3.3.7), spontaneous (no gene).
- Trans-Aconitate + S-Adenosyl-L-methionine => E-3-carboxy-2-pentenedioate 6-methyl ester + S-Adenosyl-L-homocysteine in the cytosol. Trans-aconitate methyltransferase (EC 2.1.1.144), encoded by Tam.